# TAF11
Organism: Homo sapiens
Source: UniProt family, family

Members (14):
TAF11, TAF11L10, TAF11L11, TAF11L12, TAF11L13, TAF11L14, TAF11L2, TAF11L3, TAF11L4, TAF11L5, TAF11L6, TAF11L7, TAF11L8, TAF11L9